AMP biosynthesis via salvage pathway in Solidesulfovibrio magneticus (strain ATCC 700980 / DSM 13731 / RS-1) (Desulfovibrio magneticus)

Class: Purine metabolism

Sub-pathway: AMP from ADP
Step 1 of 1: Adenylate kinase, gene adk (DMR_16390), UniProt C4XPE9, EC 2.7.4.3
  AMP + ATP = 2 ADP [RHEA:12973]
  Location: Cytoplasm
  Function: Catalyzes the reversible transfer of the terminal phosphate group between ATP and AMP. Plays an important role in cellular energy homeostasis and in adenine nucleotide metabolism.
  Evidence for the pathway: by sequence model

Sub-pathway: AMP from adenine
Step 1 of 1: Adenine phosphoribosyltransferase, gene apt (DMR_26010), UniProt C4XU70, EC 2.4.2.7
  AMP + diphosphate = 5-phospho-alpha-D-ribose 1-diphosphate + adenine [RHEA:16609]
  Location: Cytoplasm
  Evidence for the pathway: by sequence model
